Participants:
- calciol: CHEBI:28940; formula C27H44O, charge 0; SMILES C=C1CC[C@H](O)C/C1=C/C=C1\CCC[C@]2(C)[C@@H]([C@H](C)CCCC(C)C)CC[C@@H]12
- hnu [photon]: CHEBI:30212
- 5,6-trans-vitamin D3: CHEBI:145213; formula C27H44O, charge 0; SMILES C=C1CC[C@H](O)C/C1=C\C=C1/CCC[C@]2(C)[C@@H]([C@H](C)CCCC(C)C)CC[C@@H]12
Reaction SMILES (left to right): [H][C@@]12CC[C@]([H])([C@H](C)CCCC(C)C)[C@@]1(C)CCC/C2=C\C=C1\C[C@@H](O)CCC1=C>>[H][C@@]12CC[C@]([H])([C@H](C)CCCC(C)C)[C@@]1(C)CCC/C2=C\C=C1/C[C@@H](O)CCC1=C
Status: approved, chemically balanced.

Literature: PMID:10876100

These participants make up RHEA:65992: calciol + hnu = 5,6-trans-vitamin D3
Comment: This reaction can occur spontaneously. It occurs in the presence of UV light.
